UBA2 (ubiquitin-like modifier activating enzyme 2)
Signalling relations curated in SPIKE. Organism: Homo sapiens.

Upstream: ATR regulates (effect not stated) UBA2 by phosphorylation. Stokes et al (Comb Lab) [Stokes 2007, PMID 18077418]
Interacts with: UBE2I (IP) [PMID 17353931]; SAE1 (IP) [PMID 16189514, 17353931]; TRAF6 (IP) [PMID 17353931]; IKBKE (IP) [PMID 17353931]; HLA-B (IP) [PMID 17353931]; BRIX1 (Y2H) [PMID 16169070]